7q11.23 distal copy number variation
Homo sapiens pathway, WikiPathways WP5401
Classified as: disease pathway

Deletion or duplication of the region chr7:75,138,294-76,064,412, also known as 7q11.23 distal (OMIM # 613729), are rare genetic disorders and can cause different neurological and neuropsychiatric symptoms. Patients are often observed with epilepsy and neurodevelopmental delay.

Interactions (the order is not curated; it follows the arrows of the diagram):
1. chr7:75,138,294 -> chr7:76,064,412
2. RHBDD2 -> Unknown function
3. TMEM120A binds TMEM120B (PMID 26024229)
4. TMEM120A binds LMNA (PMID 26024229)
5. TMEM120B binds LMNA (PMID 26024229)
6. STYXL1 -| G3BP1 (PMID 20180778, 23163895)
7. STYXL1 -| PTPMT1 (PMID 24709986, 21262771)
8. G3BP1 stimulates Stress granule formation
9. PTPMT1 stimulates [Apoptosis] (PMID 21262771)
10. SRRM3 -> Unknown function
11. HSPB1 -> Chaperone (PMID 10383393, 20178975)
12. YWHAG stimulates RAF1 (PMID 10433554)
13. YWHAG stimulates EPB41L3 (PMID 11996670)
14. YWHAG stimulates KIF1C (PMID 10559254)
15. YWHAG stimulates SFN (PMID 15778465)
16. YWHAG -| DAPK2 (PMID 26047703)
17. SRCRB4D (SSC4D) -> Unknown function
18. ZP3 binds ZP1 (PMID 28886344)
19. ZP3 binds ZP2 (PMID 28886344)
20. (S)-malate => Oxaloacetate (catalysed by MDH2; Rhea 21432; PMID 27989324)
21. NADPH => NADP+ (catalysed by POR)
22. NAD+ => NADH (catalysed by MDH2; Rhea 21432; PMID 27989324)
23. Oxidized [cytochrome P450] => Reduced [cytochrome P450] (catalysed by POR)

Also drawn, without a connecting line: MIR4651; SNORA14A

Genes and proteins (23): MIR4651, SNORA14A, MDH2, SRRM3, YWHAG, LMNA, HSPB1, RAF1, RHBDD2, ZP1, STYXL1, TMEM120B, POR, TMEM120A, EPB41L3, G3BP1, PTPMT1, SFN, KIF1C, ZP3, DAPK2, SSC4D, ZP2

Metabolites: (S)-malate, Oxidized [cytochrome P450], NADP+, NADPH, Reduced [cytochrome P450], NAD+, Oxaloacetate, NADH

Linked pathways: Apoptosis
Notes on components:
- YWHAG: 14-3-3 protein gamma
References:
- Niemi NM et al. (2014) The pseudophosphatase MK-STYX physically and genetically interacts with the mitochondrial phosphatase PTPMT1. PLoS One. PMID 24709986
- Ait-El-Mkadem S et al. (2017) Mutations in MDH2, Encoding a Krebs Cycle Enzyme, Cause Early-Onset Severe Encephalopathy. Am J Hum Genet. PMID 27989324
- Barr JE et al. (2013) The pseudophosphatase MK-STYX inhibits stress granule assembly independently of Ser149 phosphorylation of G3BP-1. FEBS J. PMID 23163895
- Almeida-Souza L et al. (2010) Increased monomerization of mutant HSPB1 leads to protein hyperactivity in Charcot-Marie-Tooth neuropathy. J Biol Chem. PMID 20178975
- Batrakou DG et al. (2015) TMEM120A and B: Nuclear Envelope Transmembrane Proteins Important for Adipocyte Differentiation. PLoS One. PMID 26024229
- Autieri MV et al. (1999) 14-3-3Gamma interacts with and is phosphorylated by multiple protein kinase C isoforms in PDGF-stimulated human vascular smooth muscle cells. DNA Cell Biol. PMID 10433554
- Dorner C et al. (1999) The kinesin-like motor protein KIF1C occurs in intact cells as a dimer and associates with proteins of the 14-3-3 family. J Biol Chem. PMID 10559254
- Chen T et al. (2017) A Recurrent Missense Mutation in ZP3 Causes Empty Follicle Syndrome and Female Infertility. Am J Hum Genet. PMID 28886344
- Hinton SD et al. (2010) The pseudophosphatase MK-STYX interacts with G3BP and decreases stress granule formation. Biochem J. PMID 20180778
- Yuasa K et al. (2015) Suppression of death-associated protein kinase 2 by interaction with 14-3-3 proteins. Biochem Biophys Res Commun. PMID 26047703
- Benzinger A et al. (2005) Targeted proteomic analysis of 14-3-3 sigma, a p53 effector commonly silenced in cancer. Mol Cell Proteomics. PMID 15778465
- Rogalla T et al. (1999) Regulation of Hsp27 oligomerization, chaperone function, and protective activity against oxidative stress/tumor necrosis factor alpha by phosphorylation. J Biol Chem. PMID 10383393
- Yu T et al. (2002) The 4.1/ezrin/radixin/moesin domain of the DAL-1/Protein 4.1B tumour suppressor interacts with 14-3-3 proteins. Biochem J. PMID 11996670
- Niemi NM et al. (2011) MK-STYX, a catalytically inactive phosphatase regulating mitochondrially dependent apoptosis. Mol Cell Biol. PMID 21262771